Organism: Arabidopsis thaliana
Source: AGRIS AtRegNet

Targets (1):
- PHV (AT1G30490), Homeobox-leucine zipper family protein / lipid-binding START domain-containing protein: direct, Taylor-Teeples et al. 2014, PMID 25533953

Regulon: NF-YB12 regulon
Regulator gene: AT5G08190, nuclear factor Y, subunit B12
